Rods & Rings
Organism: Homo sapiens
Source: HPA subcellular, main location

Members (4):
- ART4, HLA-DQB1, ISL2, UBE3D